Histone Acetylation Changes in Plant Response to Drought Stress
Histone Acetylation Changes in Plant Response to Drought Stress. Shuang Li, et al. Genes (Basel). 2021 Sep;12(9):1409. PMC8468061, F1

ABA-mediated signal pathway in plants for drought responses.
